Organism: Staphylococcus epidermidis (strain ATCC 35984 / DSM 28319 / BCRC 17069 / CCUG 31568 / BM 3577 / RP62A)

Sub-pathway: malonyl-CoA from acetyl-CoA
Step 1 of 1: Acetyl-coenzyme A carboxylase carboxyl transferase subunit alpha, gene accA (SERP1263), UniProt Q5HNK5, EC 2.1.3.15
  N(6)-carboxybiotinyl-L-lysyl-[protein] + acetyl-CoA = N(6)-biotinyl-L-lysyl-[protein] + malonyl-CoA [RHEA:54728]
  Location: Cytoplasm
  Evidence for the pathway: by sequence model
Step 1 of 1: Acetyl-coenzyme A carboxylase carboxyl transferase subunit beta, gene accD (SERP1264), UniProt Q5HNK4, EC 2.1.3.15
  N(6)-carboxybiotinyl-L-lysyl-[protein] + acetyl-CoA = N(6)-biotinyl-L-lysyl-[protein] + malonyl-CoA [RHEA:54728]
  Cofactors: Zn(2+)
  Location: Cytoplasm
  Evidence for the pathway: by sequence model

Pathway: malonyl-CoA biosynthesis (lipid metabolism) in Staphylococcus epidermidis (strain ATCC 35984 / DSM 28319 / BCRC 17069 / CCUG 31568 / BM 3577 / RP62A).
